Vehicle Emissions (part 5 of 8)
Mus musculus, Comparative Toxicogenomics Database, MeSH D001335

- astaxanthine inhibits the reaction [[Vehicle Emissions results in increased abundance of Particulate Matter] which results in increased expression of HMOX1 protein] (PMID 33008094)
- Glutathione promotes the reaction [[Vehicle Emissions results in increased abundance of Particulate Matter] which results in increased expression of HMOX1 protein] (PMID 38768936)
- GYY 4137 promotes the reaction [[Vehicle Emissions results in increased abundance of Particulate Matter] which results in increased expression of HMOX1 protein] (PMID 38768936)
- HMOX1 protein results in decreased susceptibility to Vehicle Emissions analog (PMID 10975858)
- Luteolin inhibits the reaction [Vehicle Emissions analog results in increased expression of HMOX1 protein] (PMID 10975858)
- NFE2L2 gene mutant form inhibits the reaction [Vehicle Emissions analog results in increased expression of HMOX1 mRNA] (PMID 15322212)
- NFE2L2 gene mutant form inhibits the reaction [Vehicle Emissions results in increased expression of HMOX1 mRNA] (PMID 18614404)
- [Vehicle Emissions results in increased abundance of Ozone] which results in decreased expression of HMOX1 mRNA (PMID 21355040)
- [Vehicle Emissions results in increased abundance of Particulate Matter] which affects the expression of HMOX1 protein (PMID 29709705)
- [Vehicle Emissions results in increased abundance of Particulate Matter] which results in increased expression of HMOX1 mRNA (PMID 22401859, 31568751, 33008094)
- [Vehicle Emissions results in increased abundance of Particulate Matter] which results in increased expression of HMOX1 protein (PMID 33008094, 38768936)
- [[Vehicle Emissions results in increased abundance of Particulate Matter] which results in increased susceptibility to OVAL protein] which results in increased expression of HMOX1 mRNA (PMID 24365139)
- [Vehicle Emissions results in increased abundance of Particulate Matter] which results in increased expression of HMX2 mRNA (PMID 36246901)
- [Vehicle Emissions results in increased abundance of Particulate Matter] which results in increased expression of HNF4A mRNA (PMID 34609516)
- [Vehicle Emissions results in increased abundance of Particulate Matter] which affects the expression of HOXA5 mRNA (PMID 36293318)
- [Vehicle Emissions results in increased abundance of Particulate Matter] which results in increased expression of HPCAL1 mRNA (PMID 34429070)
- [Vehicle Emissions results in increased abundance of Particulate Matter] which results in increased expression of HR mRNA (PMID 34429070)
- [Vehicle Emissions results in increased abundance of Particulate Matter] which results in decreased expression of HSDL2 mRNA (PMID 30975218)
- [Vehicle Emissions results in increased abundance of Particulate Matter] which results in decreased expression of HSP90AA1 mRNA (PMID 31568751)
- [Vehicle Emissions results in increased abundance of Particulate Matter] which results in increased expression of HSP90AA1 mRNA (PMID 31568751)
- [Vehicle Emissions results in increased abundance of Particulate Matter] which results in decreased expression of HSP90B1 mRNA (PMID 31568751)
- [Vehicle Emissions results in increased abundance of Particulate Matter] which results in decreased expression of HSPA5 mRNA (PMID 31568751)
- [Vehicle Emissions results in increased abundance of Particulate Matter] which results in decreased expression of HSPA8 mRNA (PMID 31568751)
- [Vehicle Emissions results in increased abundance of Particulate Matter] which results in increased expression of HSPG2 mRNA (PMID 36246901)
- [Vehicle Emissions results in increased abundance of Particulate Matter] which results in decreased expression of HTR1B mRNA (PMID 38056096)
- [Vehicle Emissions results in increased abundance of Particulate Matter] which results in decreased expression of HTR2A mRNA (PMID 38056096)
- [Vehicle Emissions results in increased abundance of Particulate Matter] which results in decreased expression of HTR2C mRNA (PMID 38056096)
- [Vehicle Emissions results in increased abundance of Particulate Matter] which results in decreased expression of HTR3A mRNA (PMID 38056096)
- [Vehicle Emissions results in increased abundance of Particulate Matter] which results in decreased expression of HTR4 mRNA (PMID 38056096)
- [Vehicle Emissions results in increased abundance of Particulate Matter] which results in decreased expression of HTR7 mRNA (PMID 38056096)
- [HYDIN gene mutant form affects the susceptibility to Vehicle Emissions] which results in increased expression of HYDIN mRNA (PMID 21222557, 21222557)
- [lipopolysaccharide, E coli O55-B5 co-treated with Vehicle Emissions] results in increased expression of ICAM1 mRNA (PMID 15522845)
- Vehicle Emissions analog inhibits the reaction [Lipopolysaccharides results in increased expression of ICAM1 protein] (PMID 16890772)
- Vehicle Emissions promotes the reaction [lipopolysaccharide, E coli O55-B5 results in increased expression of ICAM1 protein] (PMID 11991888)
- [Vehicle Emissions results in increased abundance of Particulate Matter] which results in decreased expression of ID3 mRNA (PMID 31568751)
- [lipopolysaccharide, E coli O55-B5 co-treated with Vehicle Emissions] results in increased expression of IFI47 mRNA (PMID 15522845)
- Vehicle Emissions analog promotes the reaction [Picryl Chloride results in increased expression of IFNG] (PMID 23817207)
- Vehicle Emissions inhibits the reaction [Lipopolysaccharides results in increased expression of IFNG mRNA] (PMID 15004186)
- Vehicle Emissions inhibits the reaction [Lipopolysaccharides results in increased expression of IFNG protein] (PMID 15004186)
- [Vehicle Emissions results in increased abundance of Ozone] which results in increased expression of IFNG mRNA (PMID 21355040)
- [Vehicle Emissions results in increased abundance of Particulate Matter] which results in decreased expression of IFNG protein (PMID 25848680)
- [[Vehicle Emissions results in increased abundance of Particulate Matter] which results in increased susceptibility to OVAL protein] which results in increased secretion of IFNG protein (PMID 24365139)
- [Vehicle Emissions results in increased abundance of Particulate Matter] which results in decreased expression of IGF1 mRNA (PMID 36246901)
- [Vehicle Emissions results in increased abundance of Particulate Matter] which results in increased expression of IGSF1 mRNA (PMID 34429070)
- IKBKB protein results in increased susceptibility to Vehicle Emissions (PMID 31095431)
- [Vehicle Emissions results in increased abundance of Particulate Matter] which results in decreased expression of IKBKE mRNA (PMID 31568751)
- [Vehicle Emissions results in increased abundance of Particulate Matter] which results in increased expression of IKBKG mRNA (PMID 31568751)
- astaxanthine inhibits the reaction [[Vehicle Emissions results in increased abundance of Particulate Matter] which results in decreased expression of IL10 mRNA] (PMID 33008094)
- Vehicle Emissions inhibits the reaction [Lipopolysaccharides results in increased expression of IL10 protein] (PMID 15004186)
- [Vehicle Emissions results in increased abundance of Particulate Matter] which results in decreased expression of IL10 mRNA (PMID 33008094)
- Vehicle Emissions inhibits the reaction [Lipopolysaccharides results in increased expression of [IL12A protein binds to IL12B protein]] (PMID 19805405)
- [NFE2L2 gene mutant form affects the susceptibility to Vehicle Emissions] which results in increased expression of IL13 protein (PMID 18614404)
- RAG2 protein affects the reaction [[Vehicle Emissions co-treated with Antigens, Dermatophagoides] results in increased expression of IL13 protein] (PMID 27315767)
- [Vehicle Emissions co-treated with Antigens, Dermatophagoides] results in increased secretion of IL13 protein (PMID 27315767)
- Vehicle Emissions promotes the reaction [Antigens, Dermatophagoides results in increased expression of IL13 protein] (PMID 24060272)
- [Vehicle Emissions results in increased abundance of Ozone] which results in increased expression of IL13 mRNA (PMID 21355040)
- [Vehicle Emissions results in increased abundance of Particulate Matter] which results in increased expression of IL13 protein (PMID 25848680)
- [[Vehicle Emissions results in increased abundance of Particulate Matter] which results in increased susceptibility to OVAL protein] which results in increased expression of IL13 mRNA (PMID 24365139)
- [[Vehicle Emissions results in increased abundance of Particulate Matter] which results in increased susceptibility to OVAL protein] which results in increased secretion of IL13 protein (PMID 24365139, 28495853)
- [Antigens, Dermatophagoides co-treated with Vehicle Emissions] results in increased expression of IL17A protein (PMID 24060272)
- [[Vehicle Emissions results in increased abundance of Particulate Matter] which results in increased susceptibility to OVAL protein] which results in increased expression of IL17A mRNA (PMID 24365139)
- [[Vehicle Emissions results in increased abundance of Particulate Matter] which results in increased susceptibility to OVAL protein] which results in increased secretion of IL17A protein (PMID 24365139)
- [Antigens, Dermatophagoides co-treated with Vehicle Emissions] results in increased expression of IL17F protein (PMID 24060272)
- Acetylcysteine inhibits the reaction [Vehicle Emissions results in increased secretion of IL1B protein] (PMID 28814068)
- astaxanthine inhibits the reaction [[Vehicle Emissions results in increased abundance of Particulate Matter] which results in increased expression of IL1B mRNA] (PMID 33008094)
- Dexamethasone inhibits the reaction [[Vehicle Emissions results in increased abundance of Particulate Matter] which results in increased expression of IL1B protein] (PMID 39067743)
- [lipopolysaccharide, E coli O55-B5 co-treated with Vehicle Emissions] results in increased expression of IL1B mRNA (PMID 15522845)
- lupeol inhibits the reaction [[Vehicle Emissions results in increased abundance of Particulate Matter] which results in increased expression of IL1B protein] (PMID 39067743)
- MTOR protein affects the reaction [[Vehicle Emissions results in increased abundance of Particulate Matter] which results in increased expression of IL1B protein] (PMID 39067743)
- [Ozone co-treated with Vehicle Emissions] results in increased expression of IL1B mRNA (PMID 23358141)
- Rosmarinic Acid inhibits the reaction [Vehicle Emissions results in increased expression of IL1B protein] (PMID 12684091)
- TLR4 protein affects the reaction [[Vehicle Emissions results in increased abundance of Particulate Matter] which results in increased expression of IL1B protein] (PMID 39067743)
- TLR4 protein affects the reaction [Vehicle Emissions results in increased expression of IL1B protein] (PMID 16254717)
- [TREM2 protein affects the susceptibility to [Vehicle Emissions results in increased abundance of Particulate Matter]] which affects the expression of IL1B mRNA (PMID 33222683)
- tyrosyl-valyl-alanyl-aspartic acid fluoromethyl ketone analog inhibits the reaction [Vehicle Emissions results in increased secretion of IL1B protein] (PMID 28814068)
- Vehicle Emissions analog promotes the reaction [lipopolysaccharide, E coli O55-B5 results in increased expression of IL1B mRNA] (PMID 12832678)
- Vehicle Emissions analog promotes the reaction [lipopolysaccharide, E coli O55-B5 results in increased expression of IL1B protein] (PMID 12832678)
- Vehicle Emissions promotes the reaction [lipopolysaccharide, E coli O55-B5 results in increased expression of IL1B protein] (PMID 11991888)
- [Vehicle Emissions results in increased abundance of Particulate Matter] which results in increased expression of IL1B mRNA (PMID 25389146, 33008094, 33525689)
- [Vehicle Emissions results in increased abundance of Particulate Matter] which results in increased expression of IL1B protein (PMID 39067743)
- [Antigens, Dermatophagoides co-treated with Vehicle Emissions] results in increased expression of IL23A protein (PMID 24060272)
- [Vehicle Emissions co-treated with Antigens, Dermatophagoides] results in increased expression of IL3 protein (PMID 27315767)
- [Vehicle Emissions co-treated with Antigens, Dermatophagoides] results in increased expression of IL33 protein (PMID 27315767)
- IL4 protein results in increased susceptibility to Vehicle Emissions (PMID 10550748)
- Vehicle Emissions analog promotes the reaction [Picryl Chloride results in increased expression of IL4] (PMID 23817207)
- [Vehicle Emissions co-treated with Antigens, Dermatophagoides] results in increased secretion of IL4 protein (PMID 27315767)
- Vehicle Emissions promotes the reaction [Antigens, Dermatophagoides results in increased expression of IL4 protein] (PMID 24060272)
- Vehicle Emissions promotes the reaction [Methacholine Compounds results in increased expression of IL4 protein] (PMID 18214922)
- [[Vehicle Emissions results in increased abundance of Particulate Matter] which results in increased susceptibility to OVAL protein] which results in increased expression of IL4 mRNA (PMID 24365139)
- [[Vehicle Emissions results in increased abundance of Particulate Matter] which results in increased susceptibility to OVAL protein] which results in increased secretion of IL4 protein (PMID 24365139)
- RAG2 protein affects the reaction [[Vehicle Emissions co-treated with Antigens, Dermatophagoides] results in increased expression of IL5 protein] (PMID 27315767)
- [Vehicle Emissions co-treated with Antigens, Dermatophagoides] results in increased expression of and results in increased secretion of IL5 protein (PMID 27315767)
- [[Vehicle Emissions results in increased abundance of Particulate Matter] which results in increased susceptibility to OVAL protein] which results in increased expression of IL5 mRNA (PMID 24365139)
- [[Vehicle Emissions results in increased abundance of Particulate Matter] which results in increased susceptibility to OVAL protein] which results in increased secretion of IL5 protein (PMID 24365139, 28495853)
- astaxanthine inhibits the reaction [[Vehicle Emissions results in increased abundance of Particulate Matter] which results in increased expression of IL6 mRNA] (PMID 33008094)
- Dietary Fats promotes the reaction [[Gasoline co-treated with Vehicle Emissions] results in increased secretion of IL6 protein] (PMID 31132127)
- [Vehicle Emissions results in increased abundance of Particulate Matter] which results in increased expression of IL6 mRNA (PMID 33008094, 34609516)
- [Vehicle Emissions results in increased abundance of Particulate Matter] which results in increased expression of IL6 protein (PMID 33525689)
- [[Vehicle Emissions results in increased abundance of Particulate Matter] which results in increased susceptibility to OVAL protein] which results in increased expression of IL6 mRNA (PMID 24365139)
- [INPP4A gene mutant form affects the susceptibility to Vehicle Emissions] which results in increased expression of INPP4A mRNA (PMID 21222557, 21222557)
- [Vehicle Emissions results in increased abundance of Particulate Matter] which results in increased expression of INSYN2B mRNA (PMID 34429070)
- [IRF6 gene mutant form affects the susceptibility to Vehicle Emissions] which results in decreased expression of IRF6 mRNA (PMID 21222557, 21222557)
- [Vehicle Emissions results in increased abundance of Particulate Matter] which results in increased expression of IRS4 mRNA (PMID 34429070)
- [Vehicle Emissions results in increased abundance of Particulate Matter] which results in decreased expression of ITPKB mRNA (PMID 31568751)
- [Vehicle Emissions results in increased abundance of Particulate Matter] which results in increased expression of ITPR1 mRNA (PMID 34429070)
- [Vehicle Emissions results in increased abundance of Particulate Matter] which results in increased expression of KCNB1 mRNA (PMID 36246901)
- [Vehicle Emissions results in increased abundance of Particulate Matter] which results in increased expression of KCNH7 mRNA (PMID 34429070)
- [Vehicle Emissions results in increased abundance of Particulate Matter] which results in decreased expression of KCNN4 mRNA (PMID 31568751)
- Acetylcysteine inhibits the reaction [[Vehicle Emissions results in increased abundance of Particulate Matter] which results in increased expression of KDM2A protein] (PMID 31551408)
- [Vehicle Emissions results in increased abundance of Particulate Matter] which results in increased expression of KDM2A protein (PMID 31551408)
- Glutathione promotes the reaction [[Vehicle Emissions results in increased abundance of Particulate Matter] which results in decreased expression of KEAP1 protein] (PMID 38768936)
- GYY 4137 promotes the reaction [[Vehicle Emissions results in increased abundance of Particulate Matter] which results in decreased expression of KEAP1 protein] (PMID 38768936)
- [Vehicle Emissions results in increased abundance of Particulate Matter] which results in decreased expression of KEAP1 protein (PMID 38768936)
- [Vehicle Emissions results in increased abundance of Particulate Matter] which results in increased expression of KEAP1 protein (PMID 29709705)
- [Vehicle Emissions results in increased abundance of Particulate Matter] which results in increased expression of KISS1R mRNA (PMID 36246901)
- [Vehicle Emissions results in increased abundance of Particulate Matter] which results in decreased expression of KITL mRNA (PMID 36246901)
- [Vehicle Emissions results in increased abundance of Particulate Matter] which results in increased expression of KITL mRNA (PMID 34429070)
- [Vehicle Emissions results in increased abundance of Particulate Matter] which results in decreased expression of KLF6 mRNA (PMID 31568751)
- [Vehicle Emissions results in increased abundance of Particulate Matter] which results in increased expression of KLF6 mRNA (PMID 31568751)
- Acetylcysteine inhibits the reaction [[Vehicle Emissions results in increased abundance of Particulate Matter] which results in increased expression of KRT10 protein] (PMID 31551408)
- [Vehicle Emissions results in increased abundance of Particulate Matter] which results in increased expression of KRT10 protein (PMID 31551408)
- [Vehicle Emissions results in increased abundance of Particulate Matter] which results in increased expression of KRT83 mRNA (PMID 34609516)
- [Vehicle Emissions results in increased abundance of Particulate Matter] which results in increased expression of LAMC2 mRNA (PMID 34429070)
- [Vehicle Emissions results in increased abundance of Particulate Matter] which affects the expression of LARP mRNA (PMID 36293318)
- [lipopolysaccharide, E coli O55-B5 co-treated with Vehicle Emissions] results in increased expression of LCN2 mRNA (PMID 15522845)
- Vehicle Emissions promotes the reaction [lipopolysaccharide, E coli O55-B5 results in increased expression of LCN2 mRNA] (PMID 15522845)
- [Fatty Acids, Omega-3 deficiency co-treated with Vehicle Emissions] results in increased expression of LEP protein (PMID 29175182)
- [Tetradecanoylphorbol Acetate co-treated with Benzo(a)pyrene co-treated with Vehicle Emissions] results in increased expression of LGALS8 mRNA (PMID 18353537)
- [lipopolysaccharide, E coli O55-B5 co-treated with Vehicle Emissions] results in increased expression of LILRB4 mRNA (PMID 15522845)
- [Vehicle Emissions results in increased abundance of Particulate Matter] which affects the expression of LIPO4 mRNA (PMID 36293318)
- [lipopolysaccharide, E coli O55-B5 co-treated with Vehicle Emissions] results in increased expression of LITAF mRNA (PMID 15522845)
- [LMNA gene mutant form affects the susceptibility to Vehicle Emissions] which results in decreased expression of LMNA mRNA (PMID 21222557, 21222557)
- [Vehicle Emissions results in increased abundance of Particulate Matter] which results in increased expression of LONP1 protein (PMID 29709705)
- [Vehicle Emissions results in increased abundance of Particulate Matter] which results in increased expression of LRRN3 mRNA (PMID 34429070)
- [Vehicle Emissions results in increased abundance of Particulate Matter] which results in increased expression of LTBP4 mRNA (PMID 36246901)
- [Vehicle Emissions results in increased abundance of Particulate Matter] which results in decreased expression of LYZ2 mRNA (PMID 31568751)
- [Vehicle Emissions results in increased abundance of Particulate Matter] which results in increased expression of MAFA mRNA (PMID 36246901)
- [Vehicle Emissions results in increased abundance of Particulate Matter] which results in decreased expression of MAFB mRNA (PMID 31568751)
- [Vehicle Emissions results in increased abundance of Particulate Matter] which results in increased expression of MAGEA3 mRNA (PMID 34609516)
- [Vehicle Emissions results in increased abundance of Particulate Matter] which results in decreased expression of MALAT1 mRNA (PMID 31568751)
- [Vehicle Emissions results in increased abundance of Particulate Matter] which results in increased expression of MAMLD1 mRNA (PMID 36246901)
- astaxanthine inhibits the reaction [[Vehicle Emissions results in increased abundance of Particulate Matter] which results in increased phosphorylation of MAPK8 protein] (PMID 33008094)
- [Vehicle Emissions results in increased abundance of Particulate Matter] which results in increased phosphorylation of MAPK8 protein (PMID 33008094)
- pifithrin inhibits the reaction [Vehicle Emissions results in decreased expression of MDM2 protein] (PMID 18940243)
- [Vehicle Emissions results in increased abundance of Particulate Matter] which results in increased expression of MET mRNA (PMID 31568751)
- [Vehicle Emissions results in increased abundance of Particulate Matter] which results in increased expression of MFGE8 mRNA (PMID 34429070)
- [Vehicle Emissions results in increased abundance of Particulate Matter] which affects the methylation of MID1 intron (PMID 30975218)
- [Vehicle Emissions results in increased abundance of Particulate Matter] which results in increased expression of MIEF2 mRNA (PMID 36246901)
- [Vehicle Emissions results in increased abundance of Particulate Matter] which results in increased expression of MKX mRNA (PMID 34429070)
- [Vehicle Emissions results in increased abundance of Particulate Matter] which results in decreased expression of MLYCD mRNA (PMID 30975218)
- MME protein affects the susceptibility to Vehicle Emissions (PMID 21877416)
- [Vehicle Emissions results in increased abundance of Ozone] which results in increased expression of MMP12 protein (PMID 21355040)
- [Vehicle Emissions results in increased abundance of Particulate Matter] which results in decreased expression of MMP19 mRNA (PMID 31568751)
- [Vehicle Emissions results in increased abundance of Particulate Matter] which results in increased expression of MMP19 mRNA (PMID 31568751)
- [Vehicle Emissions results in increased abundance of Particulate Matter] which results in decreased expression of MMP9 mRNA (PMID 36246901)
- Dexamethasone inhibits the reaction [[Vehicle Emissions results in increased abundance of Particulate Matter] which results in increased activity of MPO protein] (PMID 39067743)
- lupeol inhibits the reaction [[Vehicle Emissions results in increased abundance of Particulate Matter] which results in increased activity of MPO protein] (PMID 39067743)
- [Vehicle Emissions results in increased abundance of Particulate Matter] which results in increased activity of MPO protein (PMID 39067743)
- [MRPL33 gene mutant form affects the susceptibility to Vehicle Emissions] which results in decreased expression of MRPL33 mRNA (PMID 21222557, 21222557)
- [lipopolysaccharide, E coli O55-B5 co-treated with Vehicle Emissions] results in increased expression of MT1 mRNA (PMID 15522845)
- Vehicle Emissions promotes the reaction [lipopolysaccharide, E coli O55-B5 results in increased expression of MT1 mRNA] (PMID 15522845)
- [lipopolysaccharide, E coli O55-B5 co-treated with Vehicle Emissions] results in increased expression of MT2 mRNA (PMID 15522845)
- Vehicle Emissions promotes the reaction [lipopolysaccharide, E coli O55-B5 results in increased expression of MT2 mRNA] (PMID 15522845)
- [Vehicle Emissions results in increased abundance of Particulate Matter] which results in decreased expression of MTA3 mRNA (PMID 36246901)
- [Vehicle Emissions results in increased abundance of Particulate Matter] which results in increased expression of MTHFD2 mRNA (PMID 31568751)
- 2-(4-morpholinyl)-8-phenyl-4H-1-benzopyran-4-one inhibits the reaction [lupeol inhibits the reaction [[Vehicle Emissions results in increased abundance of Particulate Matter] which results in decreased phosphorylation of MTOR protein]] (PMID 39067743)
- lupeol inhibits the reaction [[Vehicle Emissions results in increased abundance of Particulate Matter] which results in decreased phosphorylation of MTOR protein] (PMID 39067743)
- MTOR protein affects the reaction [[Vehicle Emissions results in increased abundance of Particulate Matter] which results in increased expression of TNF protein] (PMID 39067743)
- [Vehicle Emissions results in increased abundance of Particulate Matter] which results in decreased phosphorylation of MTOR protein (PMID 39067743)
- [Vehicle Emissions results in increased abundance of Particulate Matter] which results in increased expression of MT-RNR1 mRNA (PMID 31568751)
- [Vehicle Emissions results in increased abundance of Particulate Matter] which results in increased expression of MT-RNR2 mRNA (PMID 31568751)
- naringin inhibits the reaction [[Vehicle Emissions results in increased abundance of Particulate Matter] which results in increased secretion of MUC5AC protein] (PMID 31301536)
- [Vehicle Emissions results in increased abundance of Particulate Matter] which results in increased secretion of MUC5AC protein (PMID 31301536)
- [Vehicle Emissions results in increased abundance of Particulate Matter] which results in decreased expression of MYADM mRNA (PMID 31568751)
- [Vehicle Emissions results in increased abundance of Particulate Matter] which affects the expression of MYC protein (PMID 29709705)
- [Vehicle Emissions results in increased abundance of Particulate Matter] which results in increased expression of MYC protein (PMID 22401859)
- [Vehicle Emissions results in increased abundance of Particulate Matter] which results in decreased expression of MYL6 mRNA (PMID 31568751)
- [Vehicle Emissions results in increased abundance of Particulate Matter] which results in decreased expression of MYOF mRNA (PMID 36246901)
- [Vehicle Emissions results in increased abundance of Particulate Matter] which results in increased expression of NAPB mRNA (PMID 36246901)
- TREM2 protein affects the reaction [[Vehicle Emissions results in increased abundance of Particulate Matter] which results in increased expression of NCF1 mRNA] (PMID 33222683)
- [Vehicle Emissions results in increased abundance of Particulate Matter] which results in increased expression of NCF1 mRNA (PMID 33222683)
- [Vehicle Emissions results in increased abundance of Particulate Matter] which results in increased expression of NCK2 mRNA (PMID 31568751)
- [Vehicle Emissions results in increased abundance of Particulate Matter] which results in increased expression of NDOR1 mRNA (PMID 34429070)
- [Vehicle Emissions results in increased abundance of Particulate Matter] which results in increased expression of NECAB2 mRNA (PMID 34429070)
- [Vehicle Emissions results in increased abundance of Particulate Matter] which results in increased expression of NELL1 mRNA (PMID 34429070)
- Acetylcysteine inhibits the reaction [Vehicle Emissions analog affects the localization of NFE2L2 protein] (PMID 15322212)
- astaxanthine inhibits the reaction [[Vehicle Emissions results in increased abundance of Particulate Matter] which affects the localization of NFE2L2 protein] (PMID 33008094)
- benzyloxycarbonylleucyl-leucyl-leucine aldehyde inhibits the reaction [Cycloheximide inhibits the reaction [Vehicle Emissions analog results in increased expression of NFE2L2 protein]] (PMID 15322212)
- Cycloheximide inhibits the reaction [Vehicle Emissions analog results in increased expression of NFE2L2 protein] (PMID 15322212)
- Glutathione promotes the reaction [[Vehicle Emissions results in increased abundance of Particulate Matter] which results in increased expression of NFE2L2 protein] (PMID 38768936)
- GYY 4137 promotes the reaction [[Vehicle Emissions results in increased abundance of Particulate Matter] which results in increased expression of NFE2L2 protein] (PMID 38768936)
- NFE2L2 affects the susceptibility to Vehicle Emissions (PMID 20404090)
- NFE2L2 gene mutant form affects the susceptibility to Vehicle Emissions (PMID 18614404)
- NFE2L2 gene mutant form inhibits the reaction [Vehicle Emissions results in increased expression of SOD2 mRNA] (PMID 18614404)
